Prostaglandin F3alpha (cpd03892) in ModelSEED biochemistry

formula C20H31O5, charge -1, mass 351.0; SMILES CC/C=C\C[C@H](O)/C=C/[C@@H]1[C@@H](C/C=C\CCCC(=O)[O-])[C@@H](O)C[C@H]1O; InChIKey SAKGBZWJAIABSY-SAMSIYEGSA-M

Synonyms: (5Z,13E,15S,17Z)-9alpha,11alpha,15-trihydroxyprosta-5,13,17-trien-1-oate; PGF3a; PGF3alpha

KEGG C06476; MetaCyc CPD-24734

Formed in:
- Red-Thioredoxin + prostaglandin H3 <=> Prostaglandin F3alpha + Ox-Thioredoxin (rxn57783)
Consumed in:
- NAD + Prostaglandin F3alpha <=> NADH + H+ + 15-dehydro-prostaglandin F3alpha (rxn57134)